Kinase: HUNK (hormonally up-regulated Neu-associated kinase)
Species: Homo sapiens
Database: PhosphoSitePlus kinase-substrate dataset
Notation: residue and position, then seven residues on each side, with modifiable residues in lower case

Substrates (1):
- ITM2A (integral membrane protein 2A): T35 TVRTQILtGkELRVA (in vivo and in vitro)
